Left-right asymmetry in the nervous system
Organism: Caenorhabditis elegans. WikiPathways WP2229.
Classified as: neuron; regulatory pathway

"A model for the role of NSY-7 in establishment and maintenance of stable AWC chemosensory neuron subtypes. See the text for details."

Interactions (the order is not curated; it follows the arrows of the diagram):
1. (NSY-5 (inx-19), NSY-4) inhibits high Ca2+
2. high Ca2+ leads to MAP Kinase
3. MAP Kinase inhibits NSY-7
4. MAP Kinase inhibits unstable STR-2
5. NSY-7 inhibits SRSX-3
6. NSY-7 leads to STR-2
7. SRSX-3 leads to SRSX-3
8. unstable STR-2 leads to STR-2

Genes and proteins (5): srsx-3, inx-19, str-2, nsy-4, nsy-7

Diagram labels: OFF; wild type; nsy-7 mutant
References:
- Vasiliauskas D et al. (2009) Maintaining a stochastic neuronal cell fate decision. Genes Dev. PMID 19240127